fucose rhamnose rhamnose phenol phthiocerol dimycocerosate (Mtb) (cpd15954) in ModelSEED biochemistry

formula C117H218O18, charge 0, mass 1910.0

BiGG frrppdima

Formed in:
- GDP-L-fucose + rhamnose rhamnose phenol phthiocerol dimycocerosate (Mtb) <=> GDP + H+ + fucose rhamnose rhamnose phenol phthiocerol dimycocerosate (Mtb) (rxn10727)
Consumed in:
- 4 S-Adenosyl-L-methionine + fucose rhamnose rhamnose phenol phthiocerol dimycocerosate (Mtb) <=> 4 S-Adenosyl-homocysteine + 4 H+ + phenolic glycolipid (Mtb) (rxn10703)